AP2 regulon
Arabidopsis thaliana, ATRM (Arabidopsis Transcriptional Regulatory Map)

Regulator gene: AT4G36920, Integrase-type DNA-binding superfamily protein

Activated targets (5):
- GL2 (AT1G79840), HD-ZIP IV family of homeobox-leucine zipper protein with lipid-binding START domain-containing protein: PMID 14701918, 19401413
- TTG2 (AT2G37260), WRKY family transcription factor family protein: PMID 14701918
- AP3 (AT3G54340), K-box region and MADS-box transcription factor family protein: PMID 17573799
- PI (AT5G20240), K-box region and MADS-box transcription factor family protein: PMID 7958839, 17573799
- BXL1 (AT5G49360), beta-xylosidase 1: PMID 19458117

Repressed targets (8):
- CRC (AT1G69180), Plant-specific transcription factor YABBY family protein: PMID 15598802
- SHP2 (AT2G42830), K-box region and MADS-box transcription factor family protein: PMID 15598802
- RAP2.3 (AT3G16770), ethylene-responsive element binding protein: PMID 17204538
- ERF1 (AT3G23240), ethylene response factor 1: PMID 17204538
- SHP1 (AT3G58780), K-box region and MADS-box transcription factor family protein: PMID 15598802
- AG (AT4G18960), K-box region and MADS-box transcription factor family protein: PMID 12826617, 17204538, 10948255, 11058164, 10215627, 18211474, 10588876, 17461793
- AP2 (AT4G36920), Integrase-type DNA-binding superfamily protein: PMID 17204538
- TFL1 (AT5G03840), PEBP (phosphatidylethanolamine-binding protein) family protein: PMID 15486106
